Left side:
- taurocholate: CHEBI:36257; formula C26H44NO7S, charge -1; SMILES C[C@H](CCC(=O)NCCS(=O)(=O)[O-])[C@H]1CC[C@H]2[C@@H]3[C@H](O)C[C@@H]4C[C@H](O)CC[C@]4(C)[C@H]3C[C@H](O)[C@]12C
- L-alanine [L-alanine zwitterion]: CHEBI:57972; formula C3H7NO2, charge 0; SMILES C[C@H]([NH3+])C(=O)[O-]
Right side:
- L-alanocholate: CHEBI:229710; formula C27H44NO6, charge -1; SMILES C[C@H](NC(=O)CC[C@@H](C)[C@H]1CC[C@H]2[C@@H]3[C@H](O)C[C@@H]4C[C@H](O)CC[C@]4(C)[C@H]3C[C@H](O)[C@]12C)C(=O)[O-]
- taurine [taurine zwitterion]: CHEBI:507393; formula C2H7NO3S, charge 0; SMILES [NH3+]CCS(=O)(=O)[O-]
Reaction SMILES (left to right): [H][C@@]12C[C@H](O)CC[C@]1(C)[C@@]1([H])C[C@H](O)[C@@]3(C)[C@@]([H])(CC[C@]3([H])[C@H](C)CCC(=O)NCCS(=O)(=O)[O-])[C@]1([H])[C@H](O)C2.C[C@H]([NH3+])C(=O)[O-]>>[H][C@@]12C[C@H](O)CC[C@]1(C)[C@@]1([H])C[C@H](O)[C@@]3(C)[C@@]([H])(CC[C@]3([H])[C@H](C)CCC(=O)N[C@@H](C)C(=O)[O-])[C@]1([H])[C@H](O)C2.[NH3+]CCS(=O)(=O)[O-]
Status: approved, chemically balanced.

Enzymes curated in Swiss-Prot (3 proteins, 3 organisms):
- Bifidobacterium longum subsp. longum (strain ATCC 15707 / DSM 20219 / JCM 1217 / NCTC 11818 / E194b): bsh, Bile salt hydrolase/transferase (P0DXD2; physiological direction left-to-right; experimental; PMID:38326609)
- Bifidobacterium animalis subsp. lactis (strain AD011): bsh, Bile salt hydrolase/transferase (B8DUI5; physiological direction left-to-right; by similarity)
- Bifidobacterium longum: bsh, Bile salt hydrolase/transferase (Q9KK62; physiological direction left-to-right; by similarity)

Literature: PMID:38326609

These participants make up RHEA:79135: taurocholate + L-alanine = L-alanocholate + taurine
Specific form of: an L-alpha-amino acid + taurocholate = an N-choloyl-L-alpha-amino acid + taurine (RHEA:79091)
